A compound

Properties:
- Formula: C18H25NO5
- Exact mass: 335.1733
- Mol weight: 335.39

Classification:
- Phytochemical compounds > Alkaloids > Alkaloids derived from ornithine > Pyrrolizidine alkaloids

This compound is Integerrimine.
KEGG compound C10328

Cross-references:
- CAS: 480-79-5
- PubChem: 12514
- KNApSAcK: C00002092
- NIKKAJI: J107.103C
